Protein: Pea15 (proliferation and apoptosis adaptor protein 15)
Species: Cricetulus griseus
Database: PhosphoSitePlus regulatory sites
Protein type: Apoptosis; Motility/polarity/chemotaxis
UniProt: Q9Z297

Modified sites with a known effect (2):
- S104 phosphorylation: TKLTRIPsAKKYKDI | function: molecular association, regulation | protein binding: ERK1 (disrupted); ERK2 (disrupted) | PMID 15916534
- S116 phosphorylation: KDIIRQPsEEEIIKL | function: molecular association, regulation | protein binding: FADD (induced) | PMID 15916534
